Possible Homo sapiens genes, matched automatically to the figure's text: ATRIP, TOPBP1, ATR, BACH1, BID, CDC5L, CDC6, CEP164, CINP, FAAP24, FANCM, MCM6, MCM4, MCM2

Caption: Canonical ATR signaling pathway and functions of newly identified regulators.(A) ATR signaling is activated in response to single-stranded DNA gaps in the genome. Independent recruitment of several checkpoint proteins leads to TOPBP1-dependent activation of the kinase and phosphorylation of numerous substrates including CHK1 to regulate cellular responses to DNA damage and replication stress. (B) The table lists newly identified regulators of this pathway and, when known, describes their position in the pathway. See text for details.
Paper: ATR signaling: more than meeting at the fork. Edward A. Nam, et al. Biochem J. ;436(3):527-536. PMC3678388, F1
Pathway figure: Canonical ATR signaling pathway and functions of newly identified regulators.(A) ATR signaling is activated in response to single-stranded DNA gaps in the genome
